Schematic demonstrates the hypothesis of AS1411 aptamer and its ligand C8 into cancer cells (A)
Current Perspectives on Aptamers as Diagnostic Tools and Therapeutic Agents. Prabir Kumar Kulabhusan, et al. Pharmaceutics. 2020 Jul;12(7):646. PMC7407196, F2

The schematic demonstrates the hypothesis of AS1411 aptamer and its ligand C8 into cancer cells (A) []. (B) The illustration of bispecific aptamers induced artificial protein pairing to regulate Met receptor pathway and its downstream signaling (B) [].

Automatic matches of the figure's words to Homo sapiens gene names (unchecked): HGF, SLTM, MAPK3, AKT2, AKT3, AKT1, MAPK1, TLR1, TLR3, TLR4, TLR5, TLR6, TLR8, TLR9, TLR2, TLR7, TLR10
